SOCS7 (suppressor of cytokine signaling 7)
Signalling relations curated in SPIKE. Organism: Homo sapiens.

Member of: SOCS (family)
Interacts with: SORBS3 [PMID 15242778]